# Targets of DEP1

Organism: Saccharomyces cerevisiae S288C
Source: Saccharomyces Genome Database

Activated targets (2):
- CTT1 (YGR088W), catalase T: Northern assay, cellular response to heat
- ALD3 (YMR169C), aldehyde dehydrogenase (NAD(+)) ALD3: Northern assay, cellular response to heat

Repressed targets (3):
- NDT80 (YHR124W), transcription factor NDT80: meiotic cell cycle; mitotic cell cycle
- IME2 (YJL106W), protein kinase IME2: meiotic cell cycle; mitotic cell cycle
- IME1 (YJR094C), transcription factor IME1: meiotic cell cycle; mitotic cell cycle

Regulator gene: YAL013W, Rpd3L histone deacetylase complex subunit DEP1
